Sestrin2 in cancer: a foe or a friend?
Sestrin2 in cancer: a foe or a friend?. Moein Ala. Biomark Res. 2022;10:29. PMC9080202, F1

The interactions between Sestrin2 and different signaling pathways in cancer. P53 is a major upstream molecule for Sestrin2. Oxidative stress and P53 can increase Sestrin2 expression. In response, Sestrin2 liberates Nrf2 from Keap1 sequestration. Activated Nrf2 binds to ARE and promotes the gene expression of several antioxidants such as Sestrin2, Ho-1, NQO1, GSH, SOD, GPx, and CAT. Sestrin2 is a leucine sensitive factor for mTORC1. Sestrin2 attenuates the inhibitory effect of GATOR2 on GATOR1. GATOR1 suppresses RagB to inhibit mTORC1. Further, Sestrin2 activates the LKB1/AMPK pathway which can inhibit mTORC1 through TSC2. mTORC1 inhibition can enormously abrogate the oncogenic effects of the PI3K/AKT/mTORC1 pathway. mTORC1 inhibition facilitates autophagy and impedes ribosomal protein synthesis. Several of these proteins are needed for cancer cells metabolism and cell cycle progression and their absence halts cancer cells proliferation. Activation of the LKB1/AMPK pathway can also effectively downregulate HIF-1α which is involved in intra-tumor angiogenesis, Warburg effect, epithelial-mesenchymal transition, and tumor cells immune evasion

Text mining of the figure suggests these Homo sapiens genes: CAT, TSC2, ULK1
